Relations of Homo sapiens MPP3 in Comparative Toxicogenomics Database, through Pathway Commons

MPP3 is affected by 17beta-estradiol [PMID 31614463]; 8-Br-cAMP [PMID 22079614]; N(alpha)-methyl-L-tryptophan [PMID 31054353]; O-methyleugenol [PMID 32234424]; S-(1,2-dichlorovinyl)-L-cysteine [PMID 35811015]; all-trans-retinoic acid [PMID 23724009]; benzo[a]pyrene [PMID 21569818, 26238291, 27901495, 32234424]; copper(II) sulfate [PMID 19549813]; cyclosporin A [PMID 20106945, 25562108]; hydrogen peroxide [PMID 20044591]; paclitaxel [PMID 15907983]; paracetamol [PMID 29067470, 33387578]; silicon dioxide [PMID 25895662]; sunitinib [PMID 31533062]; testosterone [PMID 33359661]; tris(2-butoxyethyl) phosphate [PMID 29024780]; urethane [PMID 28818685]; valproic acid [PMID 29154799].